One subsystem of iEcDH1_1363, a genome-scale metabolic model of Escherichia coli DH1: 41 reactions and 42 genes.
The model file names no subsystems; reactions are grouped by the subsystem or pathway that their identifiers have in BiGG, VMH, KEGG or MetaCyc, so a group may be only a fragment of its pathway.

1. Acetylornithine deacetylase, EC 3.5.1.16, 3.5.1.14
   N2-Acetyl-L-ornithine + H2O -> Acetate + Ornithine  (cytosol)
   Genes: EcDH1_4029

2. Ornithine carbamoyltransferase, EC 2.1.3.3
   Carbamoyl phosphate + Ornithine <-> L-Citrulline + H+ + Phosphate  (cytosol)
   Genes: EcDH1_3743 or EcDH1_3332

3. Argininosuccinate synthase, EC 6.3.4.5
   L-Aspartate + ATP + L-Citrulline -> AMP + N(omega)-(L-Arginino)succinate + H+ + Diphosphate  (cytosol)
   Genes: EcDH1_0534

4. Argininosuccinate lyase, EC 4.3.2.1
   N(omega)-(L-Arginino)succinate <-> L-Arginine + Fumarate  (cytosol)
   Genes: EcDH1_4026

5. Arginine decarboxylase, EC 4.1.1.19
   L-Arginine + H+ -> Agmatine + CO2  (cytosol)
   Genes: EcDH1_3875

6. Agmatinase, EC 3.5.3.11
   Agmatine + H2O -> Putrescine + Urea  (cytosol)
   Genes: EcDH1_0757

7. Spermidine synthase, EC 2.5.1.16
   S-Adenosylmethioninamine + Putrescine -> 5-Methylthioadenosine + H+ + Spermidine  (cytosol)
   Genes: EcDH1_3481

8. Methylthioadenosine nucleosidase, EC 3.2.2.9, 3.2.2.16
   5-Methylthioadenosine + H2O -> 5-Methylthio-D-ribose + Adenine  (cytosol)
   Genes: EcDH1_3443

9. Glutathionylspermidine synthetase, EC 6.3.1.8, 6.3.1.9
   ATP + Reduced glutathione + Spermidine -> ADP + Glutathionylspermidine + H+ + Phosphate  (cytosol)
   Genes: EcDH1_0708

10. Glutathionylspermidine amidase, EC 3.5.1.-, 3.5.1.78
   Glutathionylspermidine + H2O -> Reduced glutathione + Spermidine  (cytosol)
   Genes: EcDH1_0708

11. Spermidine acetyltransferase, EC 2.3.1.57
   Acetyl-CoA + Spermidine -> N1-Acetylspermidine + CoA + H+  (cytosol)
   Genes: EcDH1_2059

12. Spermidine acetyltransferase (N8), EC 2.6.1.29, 2.3.1.57
   Acetyl-CoA + Spermidine -> CoA + H+ + N8-Acetylspermidine  (cytosol)
   Genes: EcDH1_2059

13. Putrescine Transaminase, EC 2.6.1.29, 2.6.1.82
   2-Oxoglutarate + Putrescine -> 4-Aminobutanal + L-Glutamate  (cytosol)
   Genes: EcDH1_0628

14. Aminobutyraldehyde dehydrogenase, EC 1.2.1.19, 1.2.1.3, 1.2.1.-
   4-Aminobutanal + H2O + NAD+ -> 4-Aminobutanoate + 2 H+ + NADH  (cytosol)
   Genes: EcDH1_2202

15. 4-aminobutyrate transaminase, EC 2.6.1.19
   4-Aminobutanoate + 2-Oxoglutarate -> L-Glutamate + Succinic semialdehyde  (cytosol)
   Genes: EcDH1_1021 or EcDH1_2344

16. N-acetylglutamate synthase, EC 2.3.1.1
   Acetyl-CoA + L-Glutamate -> N-Acetyl-L-glutamate + CoA + H+  (cytosol)
   Genes: EcDH1_0873

17. Acetylglutamate kinase, EC 2.7.2.8
   N-Acetyl-L-glutamate + ATP -> N-Acetyl-L-glutamyl 5-phosphate + ADP  (cytosol)
   Genes: EcDH1_4027

18. N-acetyl-g-glutamyl-phosphate reductase, EC 1.2.1.38
   N-Acetyl-L-glutamate 5-semialdehyde + NADP+ + Phosphate <-> N-Acetyl-L-glutamyl 5-phosphate + H+ + NADPH  (cytosol)
   Genes: EcDH1_4028

19. Acetylornithine transaminase, EC 2.6.1.11
   N2-Acetyl-L-ornithine + 2-Oxoglutarate <-> N-Acetyl-L-glutamate 5-semialdehyde + L-Glutamate  (cytosol)
   Genes: EcDH1_1894 or EcDH1_0353

20. N-acetylornithine deacetylase
   N-Acetyl-L-glutamate 5-semialdehyde + H2O -> Acetate + L-Glutamate 5-semialdehyde  (cytosol)
   Genes: EcDH1_4029

21. L-glutamate 5-semialdehyde dehydratase (spontaneous)
   L-Glutamate 5-semialdehyde -> 1-Pyrroline-5-carboxylate + H2O + H+  (cytosol)
   Genes: none (spontaneous)

22. 1-pyrroline-5-carboxylate dehydrogenase, EC 1.5.1.12, 1.2.1.88
   1-Pyrroline-5-carboxylate + 2 H2O + NAD+ -> L-Glutamate + H+ + NADH  (cytosol)
   Genes: EcDH1_2628

23. Glutamate 5-kinase, EC 2.7.2.11
   ATP + L-Glutamate -> ADP + L-Glutamate 5-phosphate  (cytosol)
   Genes: EcDH1_3365

24. Glutamate-5-semialdehyde dehydrogenase, EC 1.2.1.41
   L-Glutamate 5-phosphate + H+ + NADPH -> L-Glutamate 5-semialdehyde + NADP+ + Phosphate  (cytosol)
   Genes: EcDH1_3364

25. 2-keto-4-methylthiobutyrate transamination, EC 2.6.1.57, 2.6.1.5
   2-keto-4-methylthiobutyrate + L-Glutamate -> 2-Oxoglutarate + L-Methionine  (cytosol)
   Genes: EcDH1_3939

26. Succinylornithine transaminase, EC 2.6.1.81
   2-Oxoglutarate + N2-Succinyl-L-ornithine -> L-Glutamate + N2-Succinyl-L-glutamate 5-semialdehyde  (cytosol)
   Genes: EcDH1_1894

27. Succinylglutamic semialdehyde dehydrogenase, EC 1.2.1.71
   H2O + NAD+ + N2-Succinyl-L-glutamate 5-semialdehyde -> 2 H+ + NADH + N2-Succinyl-L-glutamate  (cytosol)
   Genes: EcDH1_1896

28. Succinylglutamate desuccinylase, EC 3.5.1.96
   H2O + N2-Succinyl-L-glutamate -> L-Glutamate + Succinate  (cytosol)
   Genes: EcDH1_1898

29. Pyrroline-5-carboxylate reductase, EC 1.5.1.2
   1-Pyrroline-5-carboxylate + 2 H+ + NADPH -> NADP+ + L-Proline  (cytosol)
   Genes: EcDH1_3222

30. Proline dehydrogenase, EC 1.5.-.-, 1.5.99.8
   FAD + L-Proline -> 1-Pyrroline-5-carboxylate + FADH2 + H+  (cytosol)
   Genes: EcDH1_2628

31. Gamma-hydroxybutyrate dehydrogenase (NADH), EC 1.1.1.61
   H+ + NADH + Succinic semialdehyde <-> Gamma-hydroxybutyrate + NAD+  (cytosol)
   Genes: EcDH1_4104

32. Succinate-semialdehyde dehydrogenase (NAD), EC 1.2.1.16, 1.2.1.24
   H2O + NAD+ + Succinic semialdehyde -> 2 H+ + NADH + Succinate  (cytosol)
   Genes: EcDH1_2121

33. Succinate-semialdehyde dehydrogenase (NADP), EC 1.2.1.79, 1.2.1.16
   H2O + NADP+ + Succinic semialdehyde -> 2 H+ + NADPH + Succinate  (cytosol)
   Genes: EcDH1_1022 or EcDH1_2121

34. Arginine succinyltransferase, EC 2.3.1.109
   L-Arginine + Succinyl-CoA -> CoA + H+ + N2-Succinyl-L-arginine  (cytosol)
   Genes: EcDH1_1895

35. Succinylarginine dihydrolase, EC 3.5.3.23
   2 H2O + 2 H+ + N2-Succinyl-L-arginine -> CO2 + 2 Ammonium + N2-Succinyl-L-ornithine  (cytosol)
   Genes: EcDH1_1897

36. Ornithine Decarboxylase, EC 4.1.1.17
   H+ + Ornithine -> CO2 + Putrescine  (cytosol)
   Genes: EcDH1_0730 or EcDH1_2944

37. Adenosylmethionine decarboxylase, EC 4.1.1.50
   S-Adenosyl-L-methionine + H+ -> S-Adenosylmethioninamine + CO2  (cytosol)
   Genes: EcDH1_3482

38. Aminopropylcadaverine synthase, EC 2.5.1.16
   1,5-Diaminopentane + S-Adenosylmethioninamine -> 5-Methylthioadenosine + H+ + N-3-aminopropyl-1,5-diaminopentane  (cytosol)
   Genes: EcDH1_3481

39. Arginine decarboxylase, EC 4.1.1.19
   L-Arginine + H+ -> Agmatine + CO2  (periplasm)
   Genes: EcDH1_0756

40. Aminopeptidase (pro-gly)
   H2O + L-Prolinylglycine -> Glycine + L-Proline  (cytosol)
   Genes: EcDH1_3737 or EcDH1_3370 or EcDH1_1145 or EcDH1_2711

41. Carbamoyl-phosphate synthase (glutamine-hydrolysing), EC 6.3.5.5
   2 ATP + L-Glutamine + H2O + Bicarbonate -> 2 ADP + Carbamoyl phosphate + L-Glutamate + 2 H+ + Phosphate  (cytosol)
   Genes: EcDH1_3567 and EcDH1_3566

Subsystem: Arginine and proline metabolism